bolagladin A, bolagladin B biosynthetic gene cluster from Burkholderia gladioli (MIBiG BGC0002327)

Organism: Burkholderia gladioli (NCBI taxon 28095)
Biosynthetic class: NRPS, Type I
Locus: MT844061.1, positions 1-43824. Evidence linking the locus to the compound: Knock-out studies
Annotation: completeness unknown, quality questionable.

Compounds
- bolagladin A: C39H61N5O14, 823.4215 Da; SMILES COC(CCCC/C=C\CCCCCCC/C=C\C(=O)N/C=C/C(=O)N[C@H]1COC(=O)[C@H](CO)NC(=O)[C@H](CCO)NC(=O)[C@@H](C(C)C)NC1=O)(CC(=O)O)C(=O)O; bioactivity: Other (tested, not observed); structure evidence: Mass spectrometry [doi:10.1002/anie.202009107, doi:10.1002/anie.202009110]; database ids npatlas:NPA033055, pubchem:163129488
- bolagladin B: C40H63N5O14, 837.4372 Da; SMILES CC[C@@H](C)[C@H]1NC(=O)[C@@H](NC(=O)/C=C/NC(=O)/C=C\CCCCCCC/C=C\CCCCC(CC(=O)O)(OC)C(=O)O)COC(=O)[C@H](CO)NC(=O)[C@H](CCO)NC1=O; bioactivity: Antibiotic (antibacterial), Antifungal; structure evidence: Mass spectrometry [doi:10.1002/anie.202009107, doi:10.1002/anie.202009110]; database ids npatlas:NPA033056

Assembly line
Modules named Unk have no recorded position, so they may be out of order or listed twice.
Module Unk01 on bolH (NRPS type1): adenylation selecting serine [Structure-based inference [PMID 32780428]]. inactive
Module Unk02 on bolH (NRPS type1): adenylation selecting isoleucine, valine [Structure-based inference [PMID 32780428]]. inactive
Module Unk03 on bolH (NRPS type1): adenylation selecting homoserine [Structure-based inference [PMID 32780428]]. inactive
Module Unk04 on bolH (NRPS type1): adenylation selecting serine [Structure-based inference [PMID 32780428]]. inactive
Module Unk05 on bolO (NRPS type1): adenylation selecting aspartic acid branched [Structure-based inference [PMID 32780428]]. inactive

Genes, in cluster order
- bolU (QNH85853.1): BolU. predicted role: transport
- bolV (QNH85854.1): BolV. predicted role: biosynthetic, additional
- bolw (QNH85855.1): BolW. predicted role: transport
- bolX (QNH85856.1): BolX
- boly (QNH85857.1): BolY
- bolz (QNH85858.1): BolZ
- bola (QNH85833.1): BolA. predicted role: regulatory
- bolB (QNH85834.1): BolB. predicted role: biosynthetic, additional; domain order AMP-binding
- bolC (QNH85835.1): BolC. predicted role: biosynthetic, additional; domain order PP-binding
- bolD (QNH85836.1): BolD. predicted role: biosynthetic, additional; domains AurF
- bolE (QNH85837.1): BolE. predicted role: other
- bolf (QNH85838.1): BolF
- bolG (QNH85839.1): BolG. predicted role: transport
- bolH (QNH85840.1): BolH. predicted role: biosynthetic; domain order Condensation_Starter - AMP-binding - PCP - Condensation_LCL - AMP-binding - PCP - Condensation_Dual - AMP-binding - PCP - Condensation_LCL - AMP-binding - PCP - Thioesterase
- bolI (QNH85841.1): BolI. predicted role: biosynthetic, additional
- bolJ (QNH85842.1): BolJ. predicted role: biosynthetic, additional; domains PF07366
- bolK (QNH85843.1): BolK
- bolL (QNH85844.1): BolL
- bolM (QNH85845.1): BolM. predicted role: biosynthetic, additional
- bolN (QNH85846.1): BolN. predicted role: biosynthetic, additional; domains Orn_DAP_Arg_deC
- bolO (QNH85847.1): BolO. predicted role: biosynthetic, additional; domain order AMP-binding
- bolP (QNH85848.1): BolP
- bolQ (QNH85849.1): BolQ. predicted role: biosynthetic, additional; domains Acyl-CoA_dh_M, Acyl-CoA_dh_1
- bolR (QNH85850.1): BolR
- bolS (QNH85852.1): BolS. predicted role: biosynthetic, additional
- bolt (QNH85851.1): BolT. predicted role: biosynthetic, additional; domain order TauD

References: PMID 32780428, doi:10.1002/anie.202009107, doi:10.1002/anie.202009110